Kinetic measurements of one enzymatic reaction
Homo sapiens: enzyme, SLC43A1 (O75387), SLC43A2 (Q8N370), SLC3A2 (P08195), SLC7A5 (Q01650), SLC3A2 (P08195), SLC7A8 (Q9UHI5). Source: Functional characterization of tyrosine transport in fibroblast cells from healthy controls (PMID 18262359).
  forward direction; tissue fibroblast; rate law Michaelis-Menten; pH 7.35, 37 °C; Vmax 1.733e-07 ± 2.167e-08 mol s^-1 g^-1, Km(L-Tyrosine) 2.7e-05 ± 5.3e-06 M, concentration(L-Tyrosine) 3e-06 to 0.001 M
Homo sapiens: enzyme, SLC3A2 (P08195), SLC7A5 (Q01650). Source: Functional characterization of tyrosine transport in fibroblast cells from healthy controls (PMID 18262359).
  forward direction; tissue fibroblast; rate law Michaelis-Menten; pH 7.35, 37 °C; concentration(L-Tyrosine) 3e-06 to 0.001 M, Vmax 1.4e-07 ± 3.667e-08 mol s^-1 g^-1, Km(L-Tyrosine) 1.64e-05 ± 4.4e-06 M
Homo sapiens: enzyme, SLC7A5 (Q01650), SLC3A2 (P08195). Source: Human L-type amino acid transporter 1 (LAT1): characterization of function and expression in tumor cell lines (PMID 11557028).
  forward direction; tissue teratocarcinoma cell; rate law Michaelis-Menten; recombinant; pH 7.4; concentration(L-Tyrosine) 1e-06 to 0.0003 M, Km(L-Tyrosine) 2.83e-05 M
Rattus norvegicus: enzyme, Slc7a8 (Q9WVR6), Slc3a2 (Q794F9), Slc7a8 (Q9WVR6). Source: Identification and functional characterization of a Na+-independent neutral amino acid transporter with broad substrate selectivity (PMID 10391916).
  forward direction; tissue small intestine; rate law Michaelis-Menten; recombinant; pH 7.4; concentration(L-Tyrosine) 3e-06 to 0.003 M, Km(L-Tyrosine) 3.59e-05 M
Saccharomyces cerevisiae: enzyme. Source: Saccharomyces cerevisiae strains sensitive to inorganic mercury. III. Tyrosine uptake (PMID 3329970).
  forward direction; rate law Michaelis-Menten; pH 5.7, 30 °C; Km(L-Tyrosine) 2.36e-05 M, Vmax 4.92e-08 mol/s
  forward direction; rate law Michaelis-Menten; pH 5.7, 30 °C; Vmax 4.778e-08 mol/s, Km(L-Tyrosine) 0.00453 M

Reaction: L-Tyrosine <-> L-Tyrosine (SABIO-RK)